omega-hydroxypalmitate O-feruloyl transferase
Rhea reaction RHEA:26470

Enzyme classification: EC 2.3.1.188, omega-hydroxypalmitate O-feruloyl transferase
Equation: 16-hydroxyhexadecanoate + (E)-feruloyl-CoA = 16-feruloyloxyhexadecanoate + CoA
Left side:
- 16-hydroxyhexadecanoate: CHEBI:55329; formula C16H31O3, charge -1; SMILES O=C([O-])CCCCCCCCCCCCCCCO
- (E)-feruloyl-CoA [trans-feruloyl-CoA(4−)]: CHEBI:87305; formula C31H40N7O19P3S, charge -4; SMILES COc1cc(/C=C/C(=O)SCCNC(=O)CCNC(=O)[C@H](O)C(C)(C)COP(=O)([O-])OP(=O)([O-])OC[C@H]2O[C@@H](n3cnc4c(N)ncnc43)[C@H](O)[C@@H]2OP(=O)([O-])[O-])ccc1O
Right side:
- 16-feruloyloxyhexadecanoate [16-feruloyloxypalmitate]: CHEBI:55331; formula C26H39O6, charge -1; SMILES COc1cc(/C=C/C(=O)OCCCCCCCCCCCCCCCC(=O)[O-])ccc1O
- CoA [coenzyme A(4−)]: CHEBI:57287; formula C21H32N7O16P3S, charge -4; SMILES CC(C)(COP(=O)([O-])OP(=O)([O-])OC[C@H]1O[C@@H](n2cnc3c(N)ncnc32)[C@H](O)[C@@H]1OP(=O)([O-])[O-])[C@@H](O)C(=O)NCCC(=O)NCCS
Reaction SMILES (left to right): O=C([O-])CCCCCCCCCCCCCCCO.COC1=C(O)C=CC(/C=C/C(=O)SCCNC(=O)CCNC(=O)[C@H](O)C(C)(C)COP(=O)([O-])OP(=O)([O-])OC[C@H]2O[C@@H](N3C=NC4=C3N=CN=C4N)[C@H](O)[C@@H]2OP(=O)([O-])[O-])=C1>>COC1=C(O)C=CC(/C=C/C(=O)OCCCCCCCCCCCCCCCC(=O)[O-])=C1.CC(C)(COP(=O)([O-])OP(=O)([O-])OC[C@H]1O[C@@H](N2C=NC3=C2N=CN=C3N)[C@H](O)[C@@H]1OP(=O)([O-])[O-])[C@@H](O)C(=O)NCCC(=O)NCCS
Status: approved, chemically balanced.
Gene Ontology function: GO:0102406 omega-hydroxypalmitate O-sinapoyl transferase activity
Cross-references: KEGG R09106; MetaCyc RXN-10749

Enzymes curated in Swiss-Prot (1 proteins, 1 organisms):
- Arabidopsis thaliana (Mouse-ear cress): HHT1, Omega-hydroxypalmitate O-feruloyl transferase (Q94CD1; experimental; PMID:19759341, PMID:19846769)

Literature: PMID:19759341, PMID:19846769
